A human gene variant entry

Variations
- mutations; OmimVar: 602430

Networks
- IgSF CAM signaling (nt06546)

Diseases
- Congenital motor nystagmus (CMN) (H00776)
- Combined pituitary hormone deficiency (H02036)
- Neurooculorenal syndrome (H02981)

Name of this variant: ROBO1 mutation
KEGG variant 6091v1, Homo sapiens
Type: Loss of function
Gene: ROBO1  roundabout homolog 1 isoform a precursor

References
- Huang Y et al. Novel dominant and recessive variants in human ROBO1 cause distinct neurodevelopmental defects through different mechanisms. Hum Mol Genet 31:2751-2765 (2022) doi:10.1093/hmg/ddac070
- Bashamboo A et al. Mutations in the Human ROBO1 Gene in Pituitary Stalk Interruption Syndrome. J Clin Endocrinol Metab 102:2401-2406 (2017) doi:10.1210/jc.2016-1095
- Munch J et al. Biallelic pathogenic variants in roundabout guidance receptor 1 associate with syndromic congenital anomalies of the kidney and urinary tract. Kidney Int 101:1039-1053 (2022) doi:10.1016/j.kint.2022.01.028
